# SLC24A
Organism: Homo sapiens
Source: UniProt family, subfamily

Members (6):
SLC24A1, SLC24A2, SLC24A3, SLC24A4, SLC24A5, SLC8B1